MNXR96338: Butanol transport by diffusion

Reaction: butan-1-ol [side 1] = butan-1-ol [side 2]
Mass and charge balanced. Transport between compartments.

The same reaction in each source database:
- BiGG BTOHt (Butanol transport by diffusion): Butanol [cytosol] = Butanol [extracellular]
- BiGG BTOHtex (Butanol transport via diffusion (extracellular to periplasm)): Butanol [periplasm] = Butanol [extracellular]
- BiGG EX_btoh_e (Butanol exchange): Butanol [model boundary] = Butanol [extracellular]
- ModelSEED rxn39175 (TrnRxn_cpd03662): n-Butanol [inside] = n-Butanol [outside]
- VMH BTOHtex: butanol [extracellular] => butanol [periplasm]
